XMP biosynthesis via salvage pathway in Clostridium acetobutylicum (strain ATCC 824 / DSM 792 / JCM 1419 / IAM 19013 / LMG 5710 / NBRC 13948 / NRRL B-527 / VKM B-1787 / 2291 / W)

Class: Purine metabolism

Sub-pathway: XMP from xanthine
Step 1 of 1: Xanthine phosphoribosyltransferase, gene xpt (CA_C0873), UniProt Q97KP4, EC 2.4.2.22
  XMP + diphosphate = xanthine + 5-phospho-alpha-D-ribose 1-diphosphate [RHEA:10800]
  Location: Cytoplasm
  Evidence for the pathway: by sequence model
